Pathway: spermidine biosynthesis
Organism: Homo sapiens (Human)

Class: Amine and polyamine biosynthesis

Sub-pathway: spermidine from putrescine
Step 1 of 1: Spermidine synthase, gene SRM, UniProt P19623, EC 2.5.1.16
  S-adenosyl 3-(methylsulfanyl)propylamine + putrescine = S-methyl-5'-thioadenosine + spermidine + H(+) [RHEA:12721] PMID:17585781
  Regulation: The activity is thought to be regulated mainly by the availability of decarboxylated S-adenosylmethionine.
  Function: Catalyzes the production of spermidine from putrescine and decarboxylated S-adenosylmethionine (dcSAM). Has a strong preference for putrescine as substrate, and has very low activity towards 1,3-diaminopropane. Has extremely low activity towards spermidine.
